EC 3.4.24.42: atrolysin C (BRENDA)
Reaction: Cleavage of His5-/-Leu, His10-/-Leu, Ala14-/-Leu, Tyr16-/-Leu and Gly23-/-Phe bonds in B chain of insulin. With small molecule substrates prefers hydrophobic residue at P2' and small residue such as Ala, Gly at P1
Class: Hydrolases > Acting on peptide bonds (peptidases) > Metalloendopeptidases
Synonyms: aggrecanase, atrolysin, Crotalus atrox metalloendopeptidase c, hemorrhagic metalloproteinase HT-d, Hemorrhagic toxin c and d, PI metalloproteinase, Ruberlysin

Protein in Crotalus atrox: Western diamondback rattlesnake [Fox 1995, Bjarnason 1988, Bjarnason 1978, Fox 1986, Bjarnason 1987, Shannon 1989, Zhang 1994]; rattlesnake [Tortorella 1998]; studied in [Pinto 2006, Fox 2004, Serrano 2007]; P15167 [Ramos 2004]; Q90392 [Dagda 2014]
Natural substrates and products in Crotalus atrox: Basement membranes surrounding capillaries + H2O -> ? (together with atrolysins B and E member of the class P-I hemorrhagic toxins) [Fox 1995]; Basement membranes surrounding capillaries + H2O -> ? (together with hemorrhagic toxins a, b, e and f responsible for hemorrhage) [Bjarnason 1978]; Basement membranes surrounding capillaries + H2O -> ? (less potent hemorrhagic toxins of Crotalus atrox venom) [Bjarnason 1978]; Basement membranes surrounding capillaries + H2O -> ? (involved in disruption of capillary membranes causing hemorrhage in surrounding tissue) [Shannon 1989]; von Willebrand factor + H2O -> ? (VWF is a large, multidomain glycoprotein present in human blood and in the secretory granules of endothelial cells and platelets) [Serrano 2007]
Substrates and products in Crotalus atrox: 2-Aminobenzoyl-Ala-Gly-Leu-Ala 4-nitrobenzyl amide + H2O -> ? [Fox 1995, Fox 1986, Shannon 1989, Fox 2004]; Basement membrane preparation + H2O -> Soluble peptides [Fox 1995]; Collagen type IV + H2O -> Hydrolyzed collagen type IV (basement membrane component, alpha1 (MW 185000) and alpha2 (MW 170000) chain) [Fox 1995]; Fibrinogen + H2O -> Hydrolyzed fibrinogen [Fox 1995]; Fibronectin + H2O -> ? [Fox 1995]; Gelatin of collagen type I + H2O -> Hydrolyzed gelatin of collagen type I (i.e. denatured collagen) [Fox 1995]; Gelatin of collagen type III + H2O -> ? (i.e. denatured collagen) [Fox 1995, Shannon 1989]; Human alpha2-macroglobulin + H2O -> ? (cleavage at Arg696-Leu697) [Fox 1995]; Laminin + H2O -> ? [Fox 1995]; Leu-Val-Glu-Ala-Leu-Tyr-Leu + H2O -> Leu-Val-Glu-Ala + Leu-Tyr-Leu (cleavage at Ala-Leu) [Fox 1995]; no hydrolysis of fibrin [Fox 1995]; substrate digestion patterns differ from those of atrolysins A and E [Fox 1995]; Nidogen + H2O -> ? (basement membrane component) [Fox 1995]; Oxidized insulin B-chain + H2O -> ? [Fox 1995, Fox 2004]; Basement membrane preparation + H2O -> Soluble peptides (poor substrate: component band a) [Bjarnason 1988]; Laminin + H2O -> ? (basement membrane component, poor substrate) [Bjarnason 1988]; Oxidized insulin B-chain + H2O -> ? (cleavage at Gly23-Phe24) [Bjarnason 1988, Fox 1986]; Oxidized insulin B-chain + H2O -> ? (cleaves the same bonds as atrolysin B and A (the latter except Gly23-Phe24)) [Bjarnason 1988]; acetyl-Ala-Ala-Leu-Gly-Ala + H2O -> ? [Fox 1986]; acetyl-Glu-Ala-Leu-Gly-Ala + H2O -> ? [Fox 1986]; Acetyl-Val-Ala-Ala-Leu-Gly-Ala + H2O -> ? [Fox 1986]; acetyl-Val-Ala-Leu-Gly-Gly + H2O -> ? [Fox 1986]; Acetyl-Val-Ala-Leu-Leu-Ala + H2O -> ? (best substrate of synthetic acetylated pentapeptides) [Fox 1986]; acetyl-Val-Ala-Phe-Gly-Ala + H2O -> ? [Fox 1986]; acetyl-Val-Gly-Leu-Gly-Ala + H2O -> ? [Fox 1986]; Glu-Ala-Leu-Tyr-Leu + H2O -> ? (peptide derived from insulin B-chain) [Fox 1986]; Leu-Val-Glu-Ala-Leu-Tyr-Leu + H2O -> Leu-Val-Glu-Ala + Leu-Tyr-Leu (peptide derived from insulin B-chain, best substrate) [Fox 1986]; no hydrolysis of peptide Ala-Leu-Tyr-Leu [Fox 1986]; cleavage specificity, compared to hemorrhagic toxins a and b [Fox 1986]; substrate requirements: small aliphatic residues at P1 (Ala or Gly) and Leu at P2 [Fox 1986]; Oxidized insulin B-chain + H2O -> ? (cleavage at His5-Leu6, His10-Leu11, Ala14-Leu15 (most rapidly cleaved bond)) [Fox 1986]; Oxidized insulin B-chain + H2O -> ? (cleavage at Tyr16-Leu17 (slightly less rapidly cleaved bond)) [Fox 1986]
Substrates and products in Crotalus atrox: Val-Glu-Ala-Leu-Tyr-Leu + H2O -> ? (peptide derived from insulin B-chain) [Fox 1986]; hide powder azure + H2O -> ? [Bjarnason 1987]; Collagen type IV + H2O -> Hydrolyzed collagen type IV (basement membrane component, alpha1 (MW 185000) and alpha2 (MW 170000) chain; product: MW 170000, MW 164000, MW 125000, MW 110000, MW 940000 and MW 64000 fragments) [Shannon 1989]; Gelatin of collagen type I + H2O -> Hydrolyzed gelatin of collagen type I (i.e. denatured collagen; product: MW 60000 and MW 50000 fragments) [Shannon 1989]; Gelatin of collagen type V + H2O -> Hydrolyzed gelatin of collagen type V (i.e. denatured collagen, hydrolysis at 38ΓΈC and above, not below; product: MW 130000, MW 118000, MW 93000 and MW 85000 fragments) [Shannon 1989]; no hydrolysis of interstitial collagen, native type I collagen [Shannon 1989]; bovine aggrecan monomer + H2O -> ? [Tortorella 1998]; cartilage aggrecan + H2O -> ? [Tortorella 1998]; azocoll -> ? [Pinto 2006]; bovine aggrecan monomer + H2O -> ? (purified atrolysin C can cleave at the cleavage sites VIPEN + FFBVG and ITEGE + ARGSV independently) [Fox 2004]; Dimethylcasein + H2O -> ? [Fox 2004]; Fibrinogen + H2O -> ? [Fox 2004]; FSFRLT + H2O -> ? (good substrate) [Fox 2004]; HTLRKA + H2O -> ? (good substrate) [Fox 2004]; IAQLNR + H2O -> ? (good substrate) [Fox 2004]; IPLRTV + H2O -> ? (good substrate) [Fox 2004]; peptides of four residues or less are not hydrolyzed, no significant degradation of fibrin [Fox 2004]; SFMRLS + H2O -> ? (good substrate) [Fox 2004]; TQRKRS + H2O -> ? (good substrate) [Fox 2004]; von Willebrand factor + H2O -> ? (i.e. VWF, is a large, multidomain glycoprotein, atrolysin C does not require specific interaction with the VWA1 domain and likely cleaves VWF in a nonlocalized manner, cleavage in sequences MSMG-/-VSG, MSMG(C)V-/-G, LVPDS-/-H, and MSMG(C)VSG, after the D domain and the cystine knot-like domain, atrolysin C cleaves VWF at widely distributed sites identified next to VWD3 and VWD4 domains, overview) [Serrano 2007]
Metals and ions in Crotalus atrox: Zn2+ (zinc metalloproteinase) [Fox 1995, Bjarnason 1988, Bjarnason 1978, Fox 1986, Bjarnason 1987, Shannon 1989]; Zn2+ (1 mol zinc/mol enzyme) [Fox 1995, Bjarnason 1988]; Zn2+ (0.86 mol zinc/mol enzyme) [Bjarnason 1978, Bjarnason 1987]; Zn2+ (catalytic) [Pinto 2006, Fox 2004]; Zn2+ (zinc metalloprotease) [Serrano 2007]
Inhibitors (-) in Crotalus atrox: 1,10-phenanthroline [Fox 1995, Bjarnason 1988, Bjarnason 1978, Bjarnason 1987]; alpha2-Macroglobulin [Fox 1995]; Amino acid hydroxamates [Fox 1995, Bjarnason 1988]; Benzyloxycarbonyl-Leu-Gly-NHOH [Fox 1995]; EDTA [Fox 1995, Bjarnason 1988, Bjarnason 1978, Bjarnason 1987, Shannon 1989]; Ala-Leu-Tyr-Leu (isozyme Ht-c) [Fox 1986]; Amino acid hydroxamates (isozyme Ht-c) [Fox 1986]; acetyl-Ala-Val-Leu-Gly-Ala, acetyl-Val-Glu-Leu-Gly-Ala, acetyl-Val-Lys-Leu-Gly-Ala, acetyl-Lys-Ala-Leu-Gly-Ala, acetyl-Val-Ala-Ile-Gly-Ala, furylacryloyl-Gly-L-Leu-NH2 [Fox 1986]; phosphoramidon (i.e. N-[L-rhamnopyranosyl-oxyhydroxyphosphinyl]-L-leucyl-L-tryptophan, isozyme Ht-c) [Fox 1986]; no inhibition by aprotinin, PMSF [Bjarnason 1987]; Collagenase inhibitor SC 44463 [Shannon 1989]; cysteine [Shannon 1989]; iodoacetate; no inhibition by aprotinin, PMSF [Shannon 1989]; phosphoramidon (weak, isozyme Ht-d) [Shannon 1989]; thiorphan [Shannon 1989]; Inhibitor SCH 47890 (mechanism) [Zhang 1994]; Pyro-Glu-Asn-Trp [Zhang 1994]; EDTA (activity completely blocked) [Tortorella 1998]; tissue inhibitor of metalloproteinase 1 and tissue inhibitor of metalloproteinase 2 have no inhibitory activity [Pinto 2006]; tissue inhibitor of metalloproteinase 3 (N-terminal domain of the tissue inhibitor of metalloproteinase 3 is a potent inhibitor) [Pinto 2006]; 1,10-phenanthroline (inhibits proteolytic and hemorrhagic activity of atrolysin C) [Fox 2004]; alpha2-Macroglobulin (inhibits proteolytic and hemorrhagic activity of atrolysin C) [Fox 2004]; amino acid hydroxymate [Fox 2004]; chloromethyl ester [Fox 2004]; EDTA (inhibits proteolytic and hemorrhagic activity of atrolysin C) [Fox 2004]; inhibitory protein in the serum of Bothrops jararaca [Fox 2004]; phosphoramidon (thermolysin inhibitor) [Fox 2004]; catrocollastatin C [Serrano 2007]; the isolated recombinant cysteine-rich domain of atrolysin A does not inhibit full-length atrolysin activity, overview [Serrano 2007]
Ki in Crotalus atrox: 0.00015 mM for tissue inhibitor of metalloproteinase 3 [Pinto 2006]
KM in Crotalus atrox: 0.023 mM for Val-Glu-Ala-Leu-Tyr-Leu (isozyme Ht-d) [Fox 1986]; 0.032 mM for Leu-Val-Glu-Ala-Leu-Tyr-Leu (isozyme Ht-d) [Fox 1986]; 0.11 mM for Leu-Val-Glu-Ala-Leu-Tyr-Leu (isozyme Ht-c) [Fox 1986]; 0.12 mM for Val-Glu-Ala-Leu-Tyr-Leu (isozyme Ht-c) [Fox 1986]; 0.14 mM for Glu-Ala-Leu-Tyr-Leu (isozyme Ht-d) [Fox 1986]; 0.21 mM for acetyl-Val-Gly-Leu-Gly-Ala (isozyme Ht-c) [Fox 1986]; 0.29 mM for Glu-Ala-Leu-Tyr-Leu (isozyme Ht-c) [Fox 1986]; 0.31 mM for acetyl-Val-Ala-Leu-Gly-Gly (isozyme c, acetyl-Val-Ala-Leu-Gly-Ala, 2-aminobenzoyl-Ala-Gly-Leu-Ala 4-nitrobenzyl amide) [Fox 1986]; 0.45 mM for acetyl-Val-Ala-Leu-Gly-Gly (isozyme Ht-c) [Fox 1986]; 0.5 mM for acetyl-Val-Ala-Phe-Gly-Ala (isozyme Ht-c) [Fox 1986]; 0.62 mM for Acetyl-Val-Ala-Leu-Leu-Ala (acetyl-Val-Ala-Ala-Leu-Gly-Ala, isozyme Ht-c) [Fox 1986]; 0.63 mM for Acetyl-Val-Ala-Leu-Leu-Ala (isozyme Ht-d) [Fox 1986]; 0.69 mM for Acetyl-Val-Ala-Ala-Leu-Gly-Ala (isozyme Ht-d) [Fox 1986]; 0.71 mM for acetyl-Ala-Ala-Leu-Gly-Ala [Fox 1986]; 0.76 mM for acetyl-Glu-Ala-Leu-Gly-Ala (isozyme Ht-c) [Fox 1986]
Localisation in Crotalus atrox: extracellular [Serrano 2007]
Source tissue in Crotalus atrox: venom [Fox 1995, Bjarnason 1988, Bjarnason 1978, Fox 1986, Bjarnason 1987, Shannon 1989, Zhang 1994, Fox 2004, Ramos 2004, Serrano 2007, Dagda 2014]
Post-translational modification in Crotalus atrox: no glycoprotein [Fox 1995, Bjarnason 1987]
Subunits in Crotalus atrox: monomer (SDS-PAGE) [Fox 1995]; monomer (1 * 24000, Crotalus atrox) [Fox 1995]
Molecular weight in Crotalus atrox: they differ by a single amino acid substitution at position 181, Ala (Cc) or Asp (Cd) [Fox 1995, Shannon 1989]; 24000 Da (1 * 24000, Crotalus atrox) [Fox 1995]; amino acid composition [Bjarnason 1978, Bjarnason 1987, Shannon 1989]; 20500 Da (Crotalus atrox, isozyme Ht-c, gel filtration) [Bjarnason 1978]; 21000 Da (Crotalus atrox, isozyme Ht-d, gel filtration) [Bjarnason 1978]; 27900 Da (Crotalus atrox, minimal MW calculated from zinc content) [Bjarnason 1978]; isozymes Cc and Cd share identical antigenic structures [Bjarnason 1987]; 23230 Da (Crotalus atrox, isozyme Ht-d) [Shannon 1989]; 24000 Da (SDS-PAGE) [Fox 2004]
pH optimum in Crotalus atrox: pI: 6 (isozyme Cc), pI: 6.1 (isozyme Cd) [Fox 1995, Bjarnason 1988]; pI: 6.2 (isozyme Ht-c) [Bjarnason 1987]; pI: 6.1 (isozyme Ht-d) [Bjarnason 1987]; 8.3 (hide powder azure, isozyme Ht-c) [Bjarnason 1987]; 9 (hide powder azure, isozyme Ht-d) [Bjarnason 1987]; 7.4 (assay at) [Serrano 2007]
pH range in Crotalus atrox: 7.3-10 (about half-maximal activity at pH 7.3 and 10, isozyme Ht-d) [Bjarnason 1987]; 7.5-9.8 (about half-maximal activity at pH 7.5 and 9.8, isozyme Ht-c) [Bjarnason 1987]
Temperature optimum in Crotalus atrox: 37 °C (assay at) [Bjarnason 1988, Fox 1986, Serrano 2007]
Crystal structure in Crotalus atrox: Crotalus atrox, crystallographic parameters [Zhang 1994]; X-ray structure of atrolysin C, form D [Fox 2004]
Purification in Crotalus atrox: formerly Ht-c and Ht-d [Fox 1995]; from lyophilized crude venom [Fox 1995, Bjarnason 1978]; two isozymes Cc and Cd [Fox 1995]; gel filtration, ion exchange chromatography [Fox 2004]
Application in Crotalus atrox: molecular characteristics that influence the toxic effects of snake venom metalloproteases, subdivision in hemorrhagic and non-hemorrhagic snake venom metalloproteases [Ramos 2004]
Names used in Crotalus atrox: aggrecanase [Tortorella 1998]; hemorrhagic metalloproteinase HT-d [Tortorella 1998]; Hemorrhagic toxin c and d [Fox 2004]; PI metalloproteinase [Serrano 2007]; atrolysin [Dagda 2014]

Protein in Crotalus ruber ruber: red rattlesnake [Takeya 1990, Mori 1987]
Substrates and products in Crotalus ruber ruber: angiotensin I + H2O -> Asp-Arg-Val-Tyr-Ile-His + Pro + Phe-His-Leu (i.e. Asp-Arg-Val-Tyr-Ile-His-Pro-Phe-His-Leu, cleaved at His-Pro and Pro-Phe) [Mori 1987]; casein + H2O -> ? [Mori 1987]; Dimethylcasein + H2O -> ? [Mori 1987]; hide powder azure + H2O -> ? [Mori 1987]; Luteinizing hormone-releasing hormone + H2O -> ? (cleavage sites: Trp3-Ser4, Gly6-Leu7) [Mori 1987]; Met-enkephalin + H2O -> Tyr-Gly-Gly + Phe-Met (i.e. Tyr-Gly-Gly-Phe-Met, cleavage site: Gly3-Phe4) [Mori 1987]; hemorrhagic and myonecrotic activity [Mori 1987]; Oxidized insulin B-chain + H2O -> ? (cleavage at Gly23-Phe24) [Mori 1987]; Oxidized insulin B-chain + H2O -> ? (Crotalus ruber ruber toxin HT-3 does not cleave the His5-Leu6 bond which is cleaved by HT-2) [Mori 1987]
Metals and ions in Crotalus ruber ruber: Ca2+ (0.75 mol/mol toxin HT-3, 1.1 mol/mol toxin HT-2) [Mori 1987]; less than 0.3 mol Mg2+/mol toxin, less than 0.8 mol K+/mol toxin HT-3 and less than 0.9 mol K+/mol toxin HT-2 [Mori 1987]; Na+ (8.5 mol/mol toxin HT-3, 10.3 mol/mol toxin HT-2) [Mori 1987]; Zn2+ (zinc metalloproteinase) [Mori 1987]; Zn2+ (1 mol zinc/mol enzyme) [Mori 1987]
Inhibitors (-) in Crotalus ruber ruber: 1,10-phenanthroline [Mori 1987]; EDTA [Mori 1987]; benzamidine, tosyl-L-Phe chloromethyl ketone, soybean or egg white trypsin inhibitor or PCMB [Mori 1987]
Source tissue in Crotalus ruber ruber: venom [Takeya 1990, Mori 1987]
Subunits in Crotalus ruber ruber: monomer (SDS-PAGE) [Takeya 1990]; monomer (Crotalus ruber ruber, toxin HT-2) [Takeya 1990]; monomer (1 * 25000, Crotalus ruber ruber, toxin HT-2) [Mori 1987]; monomer (1 * 25500, Crotalus ruber ruber, toxin HT-3) [Mori 1987]
Molecular weight in Crotalus ruber ruber: amino acid composition [Takeya 1990, Mori 1987]; amino acid sequence (81% identity of toxins HT-2 and Ht-d) [Takeya 1990]; 25000 Da (1 * 25000, Crotalus ruber ruber, toxin HT-2) [Mori 1987]; 25500 Da (1 * 25500, Crotalus ruber ruber, toxin HT-3) [Mori 1987]
pH optimum in Crotalus ruber ruber: pI: 5.2 (toxin HT-2), pI: 9.6 (toxin HT-3) [Mori 1987]
Temperature optimum in Crotalus ruber ruber: 37 °C (assay at) [Takeya 1990]
Thermal stability in Crotalus ruber ruber: 70 °C (inactivation) [Mori 1987]
Purification in Crotalus ruber ruber: from lyophilized crude venom, toxins HT-2 and HT-3 [Mori 1987]

Protein in Crotalus scutulatus scutulatus: studied in [Dagda 2014]
Source tissue in Crotalus scutulatus scutulatus: venom [Dagda 2014]
Names used in Crotalus scutulatus scutulatus: atrolysin [Dagda 2014]

References:
[Fox 1995] Fox, J.W.; Bjarnason, J.B. Atrolysins: metalloproteinases from Crotalus atrox venom (1995), Methods Enzymol., 248, 368-387.
[Bjarnason 1988] Bjarnason, J.B.; Hamilton, D.; Fox, J.W. Studies on the mechanism of hemorrhage production by five proteolytic hemorrhagic toxins from Crotalus atrox venom (1988), Biol. Chem. Hoppe-Seyler, 369, 121-129.
[Bjarnason 1978] Bjarnason, J.B.; Tu, A.T. Hemorrhagic toxins from Western diamondback rattlesnake (Crotalus atrox) venom: isolation and characterization of five toxins and the role of zinc in hemorrhagic toxin e (1978), Biochemistry, 17, 3395-3404.
[Fox 1986] Fox, J.W.; Campbell, R.; Beggerly, L.; Bjarnason, J.B. Substrate specificities and inhibition of two hemorrhagic zinc proteases Ht-c and Ht-d from Crotalus atrox venom (1986), Eur. J. Biochem., 156, 65-72.
[Bjarnason 1987] Bjarnason, J.B.; Fox, J.W. Characterization of two hemorrhagic zinc proteinases, toxin c and toxin d, from western diamondback rattlesnake (Crotalus atrox) venom (1987), Biochim. Biophys. Acta, 911, 356-363.
[Shannon 1989] Shannon, J.D.; Baramova, E.N.; Bjarnason, J.B.; Fox, J.W. Amino acid sequence of a Crotalus atrox venom metalloproteinase which cleaves type IV collagen and gelatin (1989), J. Biol. Chem., 264, 11575-11583.
[Zhang 1994] Zhang, D.; Botos, I.; Gomis-Ruth, F.X.; Doll, R.; Blood, C.; Njoroge, F.G.; Fox, J.W.; Bode, W.; Meyer, E.F. Structural interaction of natural and synthetic inhibitors with the venom metalloproteinase, atrolysin C (form d) (1994), Proc. Natl. Acad. Sci. USA, 91, 8447-8451.
[Takeya 1990] Takeya, H.; Onikura, A.; Nikai, T.; Sugihara, H.; Iwanaga, S. Primary structure of a hemorrhagic metalloproteinase, HT-2, isolated from the venom of Crotalus ruber ruber (1990), J. Biochem., 108, 711-719.
[Mori 1987] Mori, N.; Nikali, T.; Sugihara, H.; Tu, A.T. Biochemical characterization of hemorrhagic toxins with fibrinogenase activity isolated from Crotalus ruber ruber venom (1987), Arch. Biochem. Biophys., 253, 108-121.
[Tortorella 1998] Tortorella, M.D.; Pratta, M.A.; Fox, J.W.; Arner, E.C. The interglobular domain of cartilage aggrecan is cleaved by hemorrhagic metalloproteinase HT-d (atrolysin C) at the matrix metalloproteinase and aggrecanase sites (1998), J. Biol. Chem., 273, 5846-5850.
[Pinto 2006] Pinto, A.F.; Terra, R.M.; Guimaraes, J.A.; Kashiwagi, M.; Nagase, H.; Serrano, S.M.; Fox, J.W. Structural features of the reprolysin atrolysin C and tissue inhibitors of metalloproteinases (TIMPs) interaction (2006), Biochem. Biophys. Res. Commun., 347, 641-648.
[Fox 2004] Fox, J.W. Atrolysin C (2004), Handbook Of Proteolytic Enzymes(Barrett,A. J. ,Rawlings,N. D. ,Woessner,J. F. ,Eds. )Academic Press, 1, 671-673.
[Ramos 2004] Ramos, O.H.; Selistre-de-Araujo, H.S. Comparative analysis of the catalytic domain of hemorrhagic and non-hemorrhagic snake venom metallopeptidases using bioinformatic tools (2004), Toxicon, 44, 529-538.
[Serrano 2007] Serrano, S.M.; Wang, D.; Shannon, J.D.; Pinto, A.F.; Polanowska-Grabowska, R.K.; Fox, J.W. Interaction of the cysteine-rich domain of snake venom metalloproteinases with the A1 domain of von Willebrand factor promotes site-specific proteolysis of von Willebrand factor and inhibition of von Willebrand factor-mediated platelet aggregation (2007), FEBS J., 274, 3611-3621.
[Dagda 2014] Dagda, R.K.; Gasanov, S.E.; Zhang, B.; Welch, W.; Rael, E.D. Molecular models of the Mojave rattlesnake (Crotalus scutulatus scutulatus) venom metalloproteinases reveal a structural basis for differences in hemorrhagic activities (2014), J. Biol. Phys., 40, 193-216.